Candidate Homo sapiens genes, from OCR of the figure and alias matching: IRS1, AR, MTOR

Caption: Renin-angiotensin-aldosterone system and regulation of insulin signaling phosphorylation of docking protein insulin receptor substrate -1 (IRS-1) is the major converging point in insulin signaling. The phosphorylation of serine residues of IRS-1 by mammalian target of ribosomal p70 S6 kinase (S6K1) acts as a convergence point for the regulation of IRS-1 phosphorylation by nutrients, hormones, and cytokines. Activation of RAAS in endothelial cells and vascular smooth muscle cells leads to inhibition of insulin signaling though phosphorylation of serine residues of IRS-1. This results in impaired signaling though attenuation of phosphatidylinsositol-3 kinase (PI3- kinase)/protein kinase B (Akt) signaling pathway linked to metabolic insulin signaling. This leads to reduced production of nitric oxide and endothelial dysfunction and altered vascular smooth muscle function.
Paper: The Role of Tissue Renin-Angiotensin-Aldosterone System in the Development of Endothelial Dysfunction and Arterial Stiffness. Annayya R. Aroor, et al. Front Endocrinol (Lausanne). 2013;4:161. PMC3810594, F1
Pathway figure: Renin-angiotensin-aldosterone system and regulation of insulin signaling phosphorylation of docking protein insulin receptor substrate -1 (IRS-1) is the major converging point in insulin signaling
